A drug group

Class:
- Hormonal agent
- DG01590  Androgen receptor agonist
- DG01605  Anabolic steroid

This drug group is Nandrolone.
KEGG drug group DG00142

Members:
- D08250  Nandrolone (INN)
- D00955  Nandrolone decanoate (JAN/USP)
- D00956  Nandrolone phenpropionate (USP); Nandrolone phenylpropionate (JAN)
- D01476  Nandrolone cyclohexylpropionate (JAN)
- D01737  Nandrolone furylpropionate (JAN)
- D05116  Nandrolone cyclotate (USAN)
- D08251  Nandrolone laurate

Comment:
- ATC code: A14AB01 S01XA11
